Murine Dars
GO-CAM causal activity model. Organism: Mus musculus, Homo sapiens.

Activities:
1. aspartate-tRNA ligase activity, enabled by Dars1 [GO_REF:0000008]
   part of: tRNA aminoacylation for protein translation [GO_REF:0000008]
Other statements:
- Dars1 (located in cytoplasm (part of neuron)) [PMID 27816769]
- Dars1 (located in synapse (part of neuron)) [PMID 27816769]

Gene products: Dars1